KLK14 (kallikrein-related peptidase 14)
Signalling relations curated in SPIKE. Organism: Homo sapiens.

Member of: Kallikreins (family)